Eicosanoid synthesis
Mus musculus pathway, WikiPathways WP318
This pathway was inferred from Homo sapiens pathway WP167(r21031)] with a 70% conversion rate.
Classified as: eicosanoid biosynthetic pathway

In biochemistry, eicosanoids are signaling molecules made by oxidation of twenty-carbon essential fatty acids, (EFAs). They exert complex control over many bodily systems, mainly in inflammation or immunity, and as messengers in the central nervous system.

Source: Wikipedia

Steps of the pathway (the order is not curated; it follows the arrows of the diagram):
1. Cell Membrane leads to Arachidonic acid
2. Arachidonic acid leads to 5-HPETE (promoted by (Alox5ap, Alox5))
3. Arachidonic acid leads to 12-Hydroperoxy Eicosatetraenoic Acid
4. Arachidonic acid leads to 15-Hydroperoxy Eicosatetraenoic Acid (promoted by Alox8)
5. Arachidonic acid leads to Prostaglandin H2 (promoted by (Ptgs1, Ptgs2))
6. 5-HPETE leads to Leukotriene A4 (promoted by (Alox5, Alox5ap))
7. 5-HPETE leads to 5-HETE (promoted by Peroxidase?)
8. Leukotriene A4 leads to Leukotriene C4 (promoted by Ltc4s)
9. Leukotriene A4 leads to Leukotriene B4 (promoted by Lta4h)
10. Leukotriene C4 leads to Leukotriene D4 (promoted by Ggt1)
11. Leukotriene D4 leads to Leukotriene E4 (promoted by Dpep1)
12. 12-Hydroperoxy Eicosatetraenoic Acid leads to 12-HETE (promoted by Peroxidase?)
13. 15-Hydroperoxy Eicosatetraenoic Acid leads to 15-HETE (promoted by Peroxidase?)
14. Prostaglandin H2 leads to Thromboxane A2 (promoted by Tbxas1)
15. Prostaglandin H2 leads to Prostaglandin I2 (promoted by Ptgis)
16. Prostaglandin H2 leads to Prostaglandin D2 (promoted by Ptgds)
17. Prostaglandin H2 leads to Prostaglandin E2 (promoted by (Ptges2, Ptges))
18. Thromboxane A2 leads to Thromboxane B2
19. Thromboxane A2 leads to Thromboxane A3
20. Prostaglandin I2 leads to 6-Keto-Prostaglandin F2-alpha
21. Prostaglandin D2 leads to Prostaglandin F2a (promoted by PGD2 11-ketoreduc)
22. Prostaglandin E2 leads to Prostaglandin F2a (promoted by PGE2 9-ketoreduc)

Also drawn, without a connecting line: (Pla2g2a, Pla2g6, Pnpla8); (Alox15, Alox12)

Gene products (19): Alox5ap, Ptgds, Ptges2, Dpep1, Ptgis, Pla2g2a, Alox5, Tbxas1, Ptgs1, Ggt1, Pla2g6, Alox15, Alox8, Ptges, Lta4h, Ptgs2, Ltc4s, Pnpla8, Alox12

Small molecules: 5-HETE (CAS 70608-72-9), 5-HPETE (HMDB0001193), Prostaglandin H2 (HMDB0001381), Leukotriene D4 (HMDB0003080), Thromboxane B2 (HMDB0003252), Prostaglandin I2 (HMDB0001335), Prostaglandin D2 (HMDB0001403), Leukotriene A4 (HMDB0001337), Prostaglandin F2a (HMDB0001139), Leukotriene C4 (HMDB0001198), Leukotriene E4 (HMDB0002200), 12-HETE, 15-HETE, Thromboxane A2 (HMDB0001452), Arachidonic acid (HMDB0001043), Leukotriene B4 (HMDB0001085)

References:
- Funk CD (2001) Prostaglandins and leukotrienes: advances in eicosanoid biology. Science. PMID 11729303